Candidate Homo sapiens genes, from OCR of the figure and alias matching: MAPK10, MAPK13, MAPK3, VEGFA, MAPK8, MAPK12, MAPK1, MAPK9, VEGFC, MAPK11, IL6, NFKB1, TNFRSF21, PGF, STAT3, MAPK14, VEGFB, VEGFD

Caption: Hypothesized signaling pathway of DR6-mediated tumor angiogenesis. DR6 activates NF-κB to produce IL-6. As an important proinflammatory factor, IL-6 activates STAT3 and P38 MAPK pathways, which induce the VEGF secretion and promote the tumor angiogenesis. In return, secreted IL-6 and VEGF upregulate the DR6 expression.
Paper: Death receptor 6 (DR6) is required for mouse B16 tumor angiogenesis via the NF-κB, P38 MAPK and STAT3 pathways. X Yang, et al. Oncogenesis. 2016 Mar;5(3):e206. PMC4815052, F6
Pathway figure: Hypothesized signaling pathway of DR6-mediated tumor angiogenesis
